ARHGAP9 (Rho GTPase activating protein 9)
Signalling relations curated in SPIKE. Organism: Homo sapiens.

Member of: RhoGAPs (family)
Interacts with: ALK (Y2H) [PMID 17145710]; RBPMS (IP) [PMID 16189514, 16713569]; SMAD9 (IP) [PMID 15231748, 16189514]